Il13ra1: innate immunity interactions
Curated in InnateDB. Organism: Mus musculus.

- Il13ra1 physically associates with Il4ra when stimulated with Il13 (physical association; Il4ra DNA). coimmunoprecipitation, PMID 10409622
- Il13ra1 physically associates with Jak1 (physical association). coimmunoprecipitation, PMID 10409622
- Il13ra1 physically associates with Stat3 (physical association). anti tag coimmunoprecipitation, PMID 10409622
- Il13ra1 physically associates with Tyk2 (physical association). coimmunoprecipitation, PMID 10409622
- Jak1 phosphorylates Il13ra1 (phosphorylation reaction; Il13ra1 as enzyme target, Jak1 as enzyme). protein kinase assay, PMID 10409622
- Jak3 phosphorylates Il13ra1 (phosphorylation reaction; Il13ra1 as enzyme target, Jak3 as enzyme). protein kinase assay, PMID 10409622
- Tyk2 phosphorylates Il13ra1 (phosphorylation reaction; Il13ra1 as enzyme target, Tyk2 as enzyme). protein kinase assay, PMID 10409622